Comparative Transcriptome Analysis of Differentially Expressed Genes and Signaling Pathways between XY and YY Testis in Yellow Catfish
Comparative Transcriptome Analysis of Differentially Expressed Genes and Signaling Pathways between XY and YY Testis in Yellow Catfish. Junjie Wu, et al. PLoS One. 2015;10(8):e0134626. PMC4524600, F5

YY highly expressed unigenes are shown in green and XY highly expressed unigenes are shown in red. The numbers in parentheses indicate the value of fold-change (RPKM value of XY/ RPKM value of YY).

Candidate Homo sapiens genes, from OCR of the figure and alias matching: CSF1R, KITLG, TLR2, TLR4, RAC1, SYK, BCR, CD19, CDC37, PTEN
